GCFC2 (GC-rich sequence DNA-binding factor 2)
Homo sapiens, CollecTRI2

Regulator class: other regulator or complex
Content: signed links from curated resources and from text mining of abstracts (ExTRI2); counts in brackets are statements of an increase or a decrease

Repressed targets (2):
- EGFR (epidermal growth factor receptor): NTNU Curated (0 up, 2 down); PMID 10500253, 8494791
- TGFA (transforming growth factor alpha): NTNU Curated; PMID 8494791
